Category: izumo
Organism: Homo sapiens
Source: OmniPath, functional category of intercellular communication
Parent category: cell surface ligand

Members (3):
IZUMO1, IZUMO2, IZUMO3